# 4-(2-Amino-3-hydroxyphenyl)-2,4-dioxobutanoate
KEGG compound C05645

Properties
  Formula: C10H9NO5
  Exact mass: 223.0481
  Mol weight: 223.18

Reactions
  Xanthurenic acid + H2O <=> 4-(2-Amino-3-hydroxyphenyl)-2,4-dioxobutanoate (R03954, EC 2.6.1.63, 2.6.1.7)
  3-Hydroxy-L-kynurenine + 2-Oxoglutarate <=> 4-(2-Amino-3-hydroxyphenyl)-2,4-dioxobutanoate + L-Glutamate (R04171, EC 2.6.1.7)
  3-Hydroxy-L-kynurenine + Glyoxylate <=> 4-(2-Amino-3-hydroxyphenyl)-2,4-dioxobutanoate + Glycine (R12694, EC 2.6.1.63)

Pathways
  Tryptophan metabolism (map00380)

Cross-references
  PubChem: 7956
  ChEBI: 27593
  J-GLOBAL: J2.756.639A
